Module: Ski complex
KEGG module M00392
Type: Structural complex
This entry has been withdrawn from the current release.

## Required orthologs, block by block
Step 1: complex of antiviral helicase SKI2 (SKI2, SKIV2L, K12599) + superkiller protein 3 (SKI3, TTC37, K12600) + [superkiller protein 8 (SKI8, K12601) or WD repeat-containing protein 61 (WDR61, REC14, K12602)] Genes: human SKIC2, SKIC3, SKIC8; budding yeast SKI2, SKI3, SKI8; Arabidopsis AT3G46960, AT1G76630, VIP3.

## Logical definition
K12599+K12600+(K12601,K12602)
